Organism: Nitrobacter hamburgensis (strain DSM 10229 / NCIMB 13809 / X14)

Member: GTP 3',8-cyclase, gene moaA (Nham_1477), UniProt Q1QN98, EC 4.1.99.22
  GTP + AH2 + S-adenosyl-L-methionine = (8S)-3',8-cyclo-7,8-dihydroguanosine 5'-triphosphate + 5'-deoxyadenosine + L-methionine + A + H(+) [RHEA:49576]
  Cofactors: [4Fe-4S] cluster
  Evidence for the pathway: by sequence model

Pathway: molybdopterin biosynthesis (cofactor biosynthesis) in Nitrobacter hamburgensis (strain DSM 10229 / NCIMB 13809 / X14).
